Possible Homo sapiens genes, matched automatically to the figure's text: CP, C1S, C3, CP20

Caption: Targets and structure of compstatin. (A) Simplified schematic representation of the human complement system showing initiation via the classical (CP), lectin (LP) or alternative (AP) pathway, amplification via C3/C3b and effector functions. C3 convertase complexes are underlined in blue. Complement inhibition by compstatin analogs is indicated by cross marks, and binding targets are highlighted in red. (B) Binding site of compstatin in the co-crystal structure with C3c (right; PDB 2QKI) and schematic view of the cyclic peptide sequence of compstatin analog Cp20. The traditional numbering scheme is shown in blue, and positions changed in this study (Xaa0, Xaa1) are indicated in red. (C) Peptide sequences of previous lead compounds, which are used as standards and references in this study. Residues that have been improved between each optimization cycle are marked in red. Analog 4(1MeW) has also been designated as POT-4 and AL-78898A in ongoing clinical trials.
Paper: New analogs of the clinical complement inhibitor compstatin with subnanomolar affinity and enhanced pharmacokinetic properties. Hongchang Qu, et al. Immunobiology. ;218(4):496-505. PMC3518557, F1
Pathway figure: Targets and structure of compstatin
